MNXR184967: Alpha glucosidase

Reaction: D-maltose (MNXM1106000) + H2O (WATER) = 2 D-glucose (MNXM1364061)
Mass and charge balanced.
Compounds:
- D-maltose (MNXM1106000; chebi:17306), C12H22O11, charge 0, SMILES OC[C@H]1O[C@H](O[C@H]2[C@H](O)[C@@H](O)C(O)O[C@@H]2CO)[C@H](O)[C@@H](O)[C@@H]1O
- H2O (WATER; mnx:WATER), H2O, charge 0, SMILES [H]O[H]
- D-glucose (MNXM1364061; chebi:4167), C6H12O6, charge 0, SMILES OC[C@H]1OC(O)[C@H](O)[C@@H](O)[C@@H]1O
EC numbers: 3.2.1.20 (alpha-glucosidase)

The same reaction in each source database:
- BiGG MALT (Alpha glucosidase): 2 D-Glucose = H2O H2O + Maltose C12H22O11
- BiGG MALTe (Alpha-glucosidase, extracellular): 2 D-Glucose = H2O H2O + Maltose C12H22O11
- BiGG MALTly (Alpha-glucosidase, lysosomal): 2 D-Glucose = H2O H2O + Maltose C12H22O11
- KEGG R00028 (maltose glucohydrolase): Maltose + H2O <=> 2 D-Glucose
- MetaCyc RXN-15910: maltose + H2O => 2 D-glucopyranose
- ModelSEED rxn00022 (maltose glucohydrolase; Probable alpha-glucosidase FSP2; R00028; alpha-D-Glucoside glucohydrolase; alpha-glucosidase): H2O + Maltose = 2 D-Glucose
- ModelSEED rxn30130 (Probable alpha-glucosidase FSP2; FSP2_1; alpha-D-Glucoside glucohydrolase; alpha-glucosidase; maltose glucohydrolase): H2O + Maltose = 2 D-Glucose
- ModelSEED rxn43105: H2O + beta-Maltose = 2 D-Glucose
